CBX3P2 (Homo sapiens): relations recorded in Comparative Toxicogenomics Database

CBX3P2 is affected by butanal [PMID 26079696].